RHEA:51896: N(1)-acetylspermine + H2O = spermine + acetate

Left side:
- N(1)-acetylspermine [N1-acetylsperminium(3+)]: CHEBI:58101; formula C12H31N4O, charge 3; SMILES CC(=O)NCCC[NH2+]CCCC[NH2+]CCC[NH3+]
- H2O [water]: CHEBI:15377; formula H2O, charge 0; SMILES O
Right side:
- spermine [spermine(4+)]: CHEBI:45725; formula C10H30N4, charge 4; SMILES [NH3+]CCC[NH2+]CCCC[NH2+]CCC[NH3+]
- acetate: CHEBI:30089; formula C2H3O2, charge -1; SMILES CC(=O)[O-]
Reaction SMILES (left to right): CC(=O)NCCC[NH2+]CCCC[NH2+]CCC[NH3+].[H]O[H]>>[NH3+]CCC[NH2+]CCCC[NH2+]CCC[NH3+].CC(=O)[O-]
Status: approved, chemically balanced.

Enzymes curated in Swiss-Prot (2 proteins, 2 organisms):
- Mycoplana ramosa (Mycoplana bullata): aphA, Acetylpolyamine amidohydrolase (Q48935; experimental; PMID:3207420, PMID:8824626)
- Pseudomonas aeruginosa (strain ATCC 15692 / DSM 22644 / CIP 104116 / JCM 14847 / LMG 12228 / 1C / PRS 101 / PAO1): aphA, Acetylpolyamine amidohydrolase 1 (Q9I3T5; experimental; PMID:26956223)

Literature: PMID:3207420, PMID:8824626, PMID:26956223
